MNXR156383: Efflux of 4-OH-midazolam-glucuronide into hepatic vein

Reaction: 4-OH-midazolam-glucuronide [side 1] = 4-OH-midazolam-glucuronide [side 2]
Mass and charge balanced. Transport between compartments.
Compounds:
- 4-OH-midazolam-glucuronide (MNXM744451; biggM:4hmdgluc), C24H21ClFN3O7, charge 0, SMILES CC1=NC=C2C(OC3OC(C(=O)O)C(O)C(O)C3O)N=C(C3=CC=CC=C3F)C3=CC(Cl)=CC=C3N21

The same reaction in each source database:
- BiGG 4HMDGLUCitr: 4-OH-midazolam-glucuronide [cytosol] = 4-OH-midazolam-glucuronide [endoplasmic reticulum]
- BiGG 4HMDGLUCtev (Efflux of 4-OH-midazolam-glucuronide into hepatic vein): 4-OH-midazolam-glucuronide [extracellular] = 4-OH-midazolam-glucuronide [cytosol]
- BiGG EX_4hmdgluc_e (Exchange reaction for 4-OH-midazolam-glucuronide in hepatic vein): 4-OH-midazolam-glucuronide [model boundary] = 4-OH-midazolam-glucuronide [extracellular]
- VMH 4HMDGLUCitr: 4-OH-midazolam-glucuronide [endoplasmic reticulum] => 4-OH-midazolam-glucuronide [cytosol]
- VMH 4HMDGLUCt: 4-OH-midazolam-glucuronide [extracellular] => 4-OH-midazolam-glucuronide [cytosol]
- VMH 4HMDGLUCtev: 4-OH-midazolam-glucuronide [cytosol] => 4-OH-midazolam-glucuronide [extracellular]
- VMH 4HMDGLUCtex: 4-OH-midazolam-glucuronide [extracellular] => 4-OH-midazolam-glucuronide [periplasm]
